Malathion
Oryctolagus cuniculus, Comparative Toxicogenomics Database, MeSH D008294

Malathion results in decreased activity of protein:
- ACTA1 (PMID 37270087)

Effects on cell and tissue processes:
- Malathion results in increased negative regulation of actin filament polymerization, in Muscle, Skeletal (PMID 37270087)
